RHEA:71871: (S)-3-hydroxybutanoate(out) + H(+)(out) = (S)-3-hydroxybutanoate(in) + H(+)(in)

Left side:
- (S)-3-hydroxybutanoate [(S)-3-hydroxybutyrate] (outside): CHEBI:11047; formula C4H7O3, charge -1; SMILES C[C@H](O)CC(=O)[O-]
- H(+) [hydron] (outside): CHEBI:15378; formula H, charge 1; SMILES [H+]
Right side:
- (S)-3-hydroxybutanoate [(S)-3-hydroxybutyrate] (inside): CHEBI:11047; formula C4H7O3, charge -1; SMILES C[C@H](O)CC(=O)[O-]
- H(+) [hydron] (inside): CHEBI:15378; formula H, charge 1; SMILES [H+]
Reaction SMILES (left to right): C[C@H](O)CC(=O)[O-].[H+]>>C[C@H](O)CC(=O)[O-].[H+]
Status: approved, transport across a membrane, chemically balanced.

Enzymes curated in Swiss-Prot (6 proteins, 5 organisms):
- Rattus norvegicus (Rat): Slc16a1, Monocarboxylate transporter 1 (P53987; physiological direction left-to-right and right-to-left; experimental; PMID:10417314, PMID:9639576); Slc16a7, Monocarboxylate transporter 2 (Q63344; experimental; PMID:10417314)
- Homo sapiens (Human): SLC16A7, Monocarboxylate transporter 2 (O60669; by similarity)
- Meriones unguiculatus (Mongolian jird) (Gerbillus unguiculatus): SLC16A7, Monocarboxylate transporter 2 (O35440; by similarity)
- Mesocricetus auratus (Golden hamster): SLC16A7, Monocarboxylate transporter 2 (P53988; by similarity)
- Mus musculus (Mouse): Slc16a7, Monocarboxylate transporter 2 (O70451; by similarity)

Literature: PMID:9639576, PMID:10417314
